Pathway figure: A model of Toll pathway and melanization reaction activation by components found in clusters 1 and 4 in
Paper: Bayesian coclustering of Anopheles gene expression time series: Study of immune defense response to multiple experimental challenges. Nicholas A. Heard, et al. Proc Natl Acad Sci U S A. 2005 Nov 22;102(47):16939-16944. PMC1287961, F5
Possible Homo sapiens genes, matched automatically to the figure's text: PPOX, NECTIN1, NR1I2, ATP6AP2, PGLYRP1, TLR4

Caption: A model of Toll pathway and melanization reaction activation by components found in clusters 1 and 4 in . For details on these pathways, see ref. .
